Pathway figure: Model of CG17259 function in neuronal necrosis
Paper: Small chaperons and autophagy protected neurons from necrotic cell death. Ye Lei, et al. Sci Rep. 2017;7:5650. PMC5515951, F6

Caption: Model of CG17259 function in neuronal necrosis. The model of CG17259 functions against neuronal necrosis. Loss of CG17259 may induce eIF2α signaling pathway, and further activates the chaperon and autophagy pathways. The chaperons (Hsp26/Hsp27) capture the accumulated p53 generated from necrotic stress and degrade them in the autophagy pathway.
